Source: MetaCyc pathway diagram

Processes:
1. D-glyceraldehyde 3-phosphate => phosphate + enolaldehyde
   catalysed by: TpiA
2. enolaldehyde => methylglyoxal
3. methylglyoxal + β-D-fructose 1,6-bisphosphate => 6-deoxy-5-ketofructose 1-phosphate + D-glyceraldehyde 3-phosphate
   catalysed by: 6-deoxy-5-ketofructose 1-phosphate synthase
4. ATP + asp => ADP + L-aspartyl-4-phosphate
   catalysed by: aspartokinase (aspartokinase α subunit, aspartokinase β subunit); MetL; LysC; YclM (needs or is activated by thr) (inhibited by lys); aspartate kinase II (aspartate kinase II β subunit, aspartate kinase II α subunit) (needs or is activated by ammonium, K+) (inhibited by lys); LysC (inhibited by S-(2-aminoethyl)-L-cysteine, lys, leu); ThrA (needs or is activated by L-homoserine) (inhibited by lys, thr); aspartate kinase (needs or is activated by Mg2+) (inhibited by thr); AT3G02020
5. H+ + NADPH + L-aspartyl-4-phosphate <=> phosphate + L-aspartate-semialdehyde + NADP+
   catalysed by: Asd; Asd (inhibited by L-2-amino-4-oxo-5-chloropentanoate, N-ethylmaleimide, p-hydroxymercuribenzoate, K+, ammonium, borate, L-cystine, iodoacetate, tris, Na+, glutathione, 5,5'-dithio-bis-2-nitrobenzoate); aspartate semialdehyde dehydrogenase; Asd (inhibited by formaldehyde)
6. L-aspartate-semialdehyde + 6-deoxy-5-ketofructose 1-phosphate => 2-amino-3,7-dideoxy-D-threo-hept-6-ulosonate + hydroxypyruvaldehyde phosphate
   catalysed by: D-fructose 1,6-bisphosphate aldolase
7. 2-amino-3,7-dideoxy-D-threo-hept-6-ulosonate + NAD+ + H2O => H+ + ammonium + 3-dehydroquinate + NADH
   catalysed by: dehydroquinate synthase II

Pathway name: 3-dehydroquinate biosynthesis II (archaea)

Identifier: PWY-6160
